Organism: Mus musculus
Source: PhosphoSitePlus disease-associated sites

Proteins with other changes (1):
- Birc5 (baculoviral IAP repeat-containing 5): T34-p mutation of site (inhibition of growth and metastases); PMID 18816410

Disease: breast adenocarcinoma
